Ibtk (MGI:MGI:1918677)
Organism: Mus musculus
Type: Gene Ontology causal activity model

Annotated activities:
- Ibtk acts causally upstream of or within negative regulation of protein phosphorylation [GO_REF:0000008]
- Ibtk acts causally upstream of or within release of sequestered calcium ion into cytosol [GO_REF:0000008]
- Ibtk has protein kinase binding [GO_REF:0000008]
- Ibtk has protein tyrosine kinase inhibitor activity [GO_REF:0000008]
Other statements:
- Ibtk (located in cytoplasm) [GO_REF:0000008]